(GlcN)1(Ino(acyl)-P)1(Man)2(EtN)1(P)1 (cpd21602) in ModelSEED biochemistry

KEGG G00148

Formed in:
- Dolichyl phosphate D-mannose + (GlcN)1(Ino(acyl)-P)1(Man)1(EtN)1(P)1 <=> Dolichyl phosphate + (GlcN)1(Ino(acyl)-P)1(Man)2(EtN)1(P)1 (rxn39531)
Consumed in:
- Dolichyl phosphate D-mannose + (GlcN)1(Ino(acyl)-P)1(Man)2(EtN)1(P)1 <=> Dolichyl phosphate + (GlcN)1(Ino(acyl)-P)1(Man)3(EtN)1(P)1 (rxn31482)